Pathway: SARS-CoV ER STRESS
Organism: Homo sapiens
SIGNOR pathway: SIGNOR-SCUP

Coronavirus uses endoplasmic reticulum (ER) as a site for synthesis and processing of viral proteins. During HCoV infection, viral structural proteins, in particular the S glycoprotein, are produced in massive amounts saturating the ER folding capacity. Thus, unfolded proteins accumulate in the ER triggering an unfolded protein response (UPR). The UPR is mediated by three ER-resident transmembrane proteins PKR-like ER kinase (PERK), activating transcription factor 6 (ATF6), and inositol-requiring enzyme 1 (IRE-1) and alleviates the stress both by globally attenuating translation and by up-regulating genes facilitating protein folding and degradation.

Causal relations, from stimulus to outcome:
- S (Spike glycoprotein, Severe acute respiratory syndrome-related coronavirus) [extracellular] increases the expression of HSPA5 by transcriptional regulation (indirect).
  Evidence (PMID 16940539; Homo sapiens): Perturbation of the function of endoplasmic reticulum (ER) causes stress leading to the activation of cell signaling pathways known as the unfolded protein response (UPR). Severe acute respiratory syndrome (SARS) coronavirus (SARS-CoV) uses ER as a site for synthesis and processing of viral proteins. In this report, we demonstrate that infection with SARS-CoV induces the UPR in cultured cells. A comparison with M, E, and NSP6 proteins indicates that SARS-CoV spike (S) protein sufficiently induces transcriptional activation of several UPR effectors, including glucose-regulated protein 78 (GRP78), GRP94, and C/EBP homologous protein.
- S (Spike glycoprotein, Severe acute respiratory syndrome-related coronavirus) [extracellular] up-regulates the activity of EIF2AK3 (indirect).
  Evidence (PMID 16940539; Homo sapiens): SARS-CoV S protein specifically activated PERK but did not significantly affect IRE1/XBP1 or ATF6.
- S (Spike glycoprotein, Severe acute respiratory syndrome-related coronavirus) [extracellular] increases the expression of DDIT3 [nuclear factor] by transcriptional regulation (indirect).
  Evidence (PMID 16940539; Homo sapiens): Perturbation of the function of endoplasmic reticulum (ER) causes stress leading to the activation of cell signaling pathways known as the unfolded protein response (UPR). Severe acute respiratory syndrome (SARS) coronavirus (SARS-CoV) uses ER as a site for synthesis and processing of viral proteins. In this report, we demonstrate that infection with SARS-CoV induces the UPR in cultured cells. A comparison with M, E, and NSP6 proteins indicates that SARS-CoV spike (S) protein sufficiently induces transcriptional activation of several UPR effectors, including glucose-regulated protein 78 (GRP78), GRP94, and C/EBP homologous protein.
- Uridylate-specific endoribonuclease (Replicase polyprotein 1ab, Severe acute respiratory syndrome-related coronavirus) down-regulates the activity of EIF2AK2 (indirect).
  Evidence (PMID 28158275; Homo sapiens): Here we show that the coronavirus endonuclease (EndoU) activity is key to prevent early induction of double-stranded RNA (dsRNA) host cell responses. Replication of EndoU-deficient coronaviruses is greatly attenuated in vivo and severely restricted in primary cells even during the early phase of the infection. Collectively our results demonstrate that the coronavirus EndoU efficiently prevents simultaneous activation of host cell dsRNA sensors, such as Mda5, OAS and PKR. It is thus tempting to propose that viral dsRNA represents the natural substrate of the coronavirus EndoU. However, it remains to be determined which kind of viral dsRNA is cleaved by the EndoU or triggers Mda5, OAS, and PKR activation.
- Host translation inhibitor nsp1 (Replicase polyprotein 1ab, Severe acute respiratory syndrome coronavirus 2) down-regulates the activity of 40S cytosolic small ribosomal subunit (complex) by binding.
  Evidence (PMID 33188728; Homo sapiens, NCI-H1299 cell): Our structure of the SARS-CoV-2 Nsp1 protein bound to the 40S ribosomal subunit establishes a mechanistic basis of the cellular effects of Nsp1, revealing a multifaceted mechanism of inhibition of the host protein synthesis at the initiation stage by the virusThis shows that Nsp1 not only plugs the mRNA entry channel but also keeps the 40S subunit in a conformation that is incompatible with mRNA loading.
- E (Envelope small membrane protein, Severe acute respiratory syndrome-related coronavirus) down-regulates the activity of ERN1 (indirect).
  Evidence (PMID 22028656; Chlorocebus aethiops, Vero cell): SARS-CoV E protein down-regulated the signaling pathway inositol-requiring enzyme 1 (IRE-1) of the unfolded protein response, but not the PKR-like ER kinase (PERK) or activating transcription factor 6 (ATF-6) pathways, and reduced cell apoptosis.
- Exosome_Complex (complex: magnesium(2+), EXOSC10, EXOSC9, EXOSC2, EXOSC7, EXOSC6, DIS3L, EXOSC8, EXOSC4, EXOSC5, EXOSC3, EXOSC1) up-regulates the quantity of XBP1 by relocalization.
  Evidence (PMID 30319453; Homo sapiens): When the ER stress-induced unfolded protein response (UPR) is activated, the X-box binding protein 1 (XBP1) mRNA is spliced by inositol-requiring enzyme-1α (IRE1α) to produce the spliced form of XBP1 (sXBP1). In the present study, we found that sXBP1 mRNA in the cell may be incorporated into the exosomes and was released extracellularly. Spliced form of XBP1 mRNA was incorporated into the exosomes of HEK293T cells, which overexpress IRE1α. We found that one of the ER stress signal-induced transcripts, sXBP1, was incorporated into the exosomes. Our results suggest that exosomes may play a vital role in the extracellular release of ER stress signals.
- Viral_dsRNA (stimulus) up-regulates EIF2AK2 (indirect).
  Evidence (PMID 31226023; Homo sapiens): PKR is an interferon-stimulated gene (ISG) activated by binding of double-stranded RNA (dsRNA), a common intermediate during the replication of DNA and RNA viruses.
- ERN1 (Serine/threonine-protein kinase/endoribonuclease IRE1) increases the expression of XBP1 by post transcriptional regulation.
  Evidence (PMID 31226023; Homo sapiens): Upon activation by oligomerization and autophosphorylation, the cytosolic RNase domain of IRE1 mediates an unconventional splicing of the mRNA of X-box-binding protein 1 (XBP1). The spliced and frameshifted transcript encodes XBP1S, a bZIP transcription factor inducing the expression of numerous UPR effector genes that enhance ER folding capacity.
- ERN1 down-regulates the activity of JNK (protein family) (indirect).
  Evidence (PMID 31226023; Homo sapiens): The kinase activity of IRE1 also activates a signaling cascade that ultimately activates c-Jun N-terminal kinase (JNK)
- HSPA5 (Endoplasmic reticulum chaperone BiP) down-regulates the activity of EIF2AK3 by binding.
  Evidence (PMID 31226023; Homo sapiens): In the stressed ER, protein chaperone GRP78 binds to unfolded proteins and dissociates from the luminal domain of PERK, leading to oligomerization and activation of PERK by autophosphorylation.
- HSPA5 down-regulates the activity of ERN1 by binding.
  Evidence (PMID 31226023; Homo sapiens): Besides being activated like PERK via dissociation of GRP78, IRE1 is also activated by direct binding of the unfolded protein to its N-terminal luminal domain
- HSPA5 down-regulates the activity of ATF6 by binding.
  Evidence (PMID 31226023; Homo sapiens): Similar to PERK and IRE1, ATF6 is activated by ER stress-induced dissociation from GRP78
- XBP1 (X-box-binding protein 1) down-regulates Unfolded_Proteins (stimulus) (indirect).
  Evidence (PMID 15598891; Homo sapiens): ATF6 and XBP1 are transcription factors activated specifically in response to endoplasmic reticulum (ER) stress. Three cis-acting elements capable of binding to ATF6, XBP1 or both have been identified to date, namely ER stress-response element (ERSE), unfolded protein response element (UPRE) and ERSE-II. ERSE controls the expression of ER-localized molecular chaperones such as BiP that can refold unfolded proteins in the ER; transcription from ERSE is fully activated by ATF6 even in the absence of XBP1. In contrast, transcription from UPRE depends solely on XBP1 and it has been suggested that UPRE may control the expression of components of the ER-associated degradation system that can degrade unfolded proteins in the ER.
- EIF2AK2 (Interferon-induced, double-stranded RNA-activated protein kinase) down-regulates the activity of EIF2S1 by phosphorylation.
  Evidence (PMID 31226023; Homo sapiens): Besides PERK, eIF2α can also be phosphorylated by three other kinases: heme-regulated inhibitor kinase (HRI), general control nonderepressible 2 (GCN2), and PKR. PKR is an interferon-stimulated gene (ISG) activated by binding of double-stranded RNA (dsRNA), a common intermediate during the replication of DNA and RNA viruses. Together, these four eIF2α kinases and their convergent downstream signaling pathways are known as the integrated stress response (ISR)
- EIF2AK3 (Eukaryotic translation initiation factor 2-alpha kinase 3) up-regulates EIF2AK3 by phosphorylation at Tyr619 (NKVDDCNyAIKRIRL).
  Evidence (PMID 17998206; Homo sapiens): We show that perk is capable of autophosphorylating on tyrosine residues in vitro and in vivo. We further show that tyrosine 615, which is embedded in a highly conserved region of the kinase domain of perk, is essential for autocatalytic activity.
- EIF2AK3 down-regulates the activity of EIF2S1 by phosphorylation.
  Evidence (PMID 31226023; Homo sapiens): Activated PERK phosphorylates the α subunit of eukaryotic initiation factor 2 (eIF2α), which inhibits the conversion of inactive GDP-bound eIF2α back to the active GTP-bound form, thereby suppressing translation initiation.
- 40S cytosolic small ribosomal subunit (complex: RPS17, RPSA, RPS2, RPS4Y1, RPS3, RPS12, RPS19, RPS27, RPS9, RPS5, RPS10, RPS20, RPS3A, RPS7, RPS8, RPS15A, RPS16, RPS14, RPS23, RPS18, RPS29, RPS13, RPS11, RPS4X, RPS6, RPS15, RPS24, RPS25, RPS26, RPS28, FAU, RPS27A, RPS21, RPS27L, RPS4Y2) up-regulates Protein_synthesis (phenotype) (indirect).
  Evidence (PMID 25901680): Ribosomes are translational machineries that catalyse protein synthesis.
- DDIT3 (DNA damage-inducible transcript 3 protein) [nuclear factor] up-regulates Apoptosis (phenotype) (indirect).
  Evidence (PMID 31226023; Homo sapiens): ATF4 also induces another bZIP protein C/EBP-homologous protein (CHOP), which is responsible for triggering apoptosis in cells under prolonged ER stress. ATF4 and CHOP further induce growth arrest and DNA damage–inducible protein 34 (GADD34),a regulatory subunit of protein phosphatase 1 (PP1) that dephosphorylates eIF2α. This negative feedback mechanism enables protein synthesis to resume after resolution of ER stress.
- DDIT3 [nuclear factor] increases the expression of PPP1R15A by transcriptional regulation.
  Evidence (PMID 31226023; Homo sapiens): ATF4 also induces another bZIP protein C/EBP-homologous protein (CHOP), which is responsible for triggering apoptosis in cells under prolonged ER stress. ATF4 and CHOP further induce growth arrest and DNA damage–inducible protein 34 (GADD34),a regulatory subunit of protein phosphatase 1 (PP1) that dephosphorylates eIF2α. This negative feedback mechanism enables protein synthesis to resume after resolution of ER stress.
- PPP1R15A (Protein phosphatase 1 regulatory subunit 15A) up-regulates the activity of PPP1CC by binding.
  Evidence (PMID 27629041; Homo sapiens): Dephosphorylation of eIF2α is central to ISR signal termination to restore protein synthesis and normal cell functioning 15. It is mediated by protein phosphatase 1 (PP1) complex that recruits a PP1 catalytic subunit (PP1c) and one of the two regulatory subunits. In mammals, phosphatase activity is regulated by either PPP1R15A (also known as growth arrest and DNA damage‐inducible protein, GADD34), which is induced as part of the ISR. the GADD34–PP1 complex acts as an important negative feedback loop to restore protein synthesis once the ER stress has been resolved, and as such aids in cell survival
- EIF2S1 (Eukaryotic translation initiation factor 2 subunit 1) up-regulates Protein_synthesis (phenotype) (indirect).
  Evidence (PMID 31226023; Homo sapiens): Activated PERK phosphorylates the α subunit of eukaryotic initiation factor 2 (eIF2α), which inhibits the conversion of inactive GDP-bound eIF2α back to the active GTP-bound form, thereby suppressing translation initiation.The resulting global attenuation of protein synthesis reduces the ER protein influx and allows the ER to reprogram for preferential expression of UPR genes.
  Evidence (PMID 11381086; Homo sapiens): Translation initiation is inhibited in cells exposed to different stressful conditions. The phosphorylation of the α subunit of eukaryotic translation initiation factor 2 (eIF2α) plays an important role in this stereotyped response, and is mediated by distinct kinases that are activated by specific stress signals. When phosphorylated on serine 51, eIF2α binds to and inhibits the guanine nucleotide exchange factor, eIF2B. The latter is required for the formation of the eukaryotic translational preinitiation complexes, and its sequestration in an inactive complex with phosphorylated eIF2α inhibits the initiation step of protein synthesis.
- EIF2S1 down-regulates the quantity of ATF4 [nuclear factor] by transcriptional regulation.
  Evidence (PMID 27629041; Homo sapiens): ER stress, viral infection, and other cellular stress signals activate PERK, PKR, HRI, and GCN2 kinases that converge on phosphorylation of eIF2alpha, the core of ISR. This leads to global attenuation of Cap dependent translation while concomitantly initiates the preferential translation of ISR specific mRNAs, such as ATF4. ATF4 is the main effector of the ISR. eIF2alpha phosphorylation causes a reduction in global protein synthesis while allowing the translation of selected genes including activating transcription factor 4 (ATF4), aiding cell survival and recovery
- ATF6 (Cyclic AMP-dependent transcription factor ATF-6 alpha) increases the expression of XBP1 by transcriptional regulation.
  Evidence (PMID 31226023; Homo sapiens): Apart from ER protein chaperones, ATF6 also induces the expression of CHOP and XBP1, thereby connecting the three UPR branches into an integrated signaling network
- ATF6 increases the expression of DDIT3 [nuclear factor] by transcriptional regulation.
  Evidence (PMID 31226023; Homo sapiens): Apart from ER protein chaperones, ATF6 also induces the expression of CHOP and XBP1, thereby connecting the three UPR branches into an integrated signaling network
- JNK (protein family: MAPK8, MAPK9, MAPK10) up-regulates Apoptosis (phenotype) (indirect).
  Evidence (PMID 18931691; Homo sapiens): JNKs activate apoptotic signaling by the upregulation pro-apoptotic genes via the transactivation of specific transcription factors or by directly modulating the activities of mitochondrial pro- and anti-apoptotic proteins through distinct phosphorylation events.
- Unfolded_Proteins (stimulus) up-regulates ERN1 (indirect).
  Evidence (PMID 31226023; Homo sapiens): Besides being activated like PERK via dissociation of GRP78, IRE1 is also activated by direct binding of the unfolded protein to its N-terminal luminal domain
- Unfolded_Proteins (stimulus) down-regulates HSPA5 (indirect).
  Evidence (PMID 31226023; Homo sapiens): In the stressed ER, protein chaperone GRP78 binds to unfolded proteins and dissociates from the luminal domain of PERK, leading to oligomerization and activation of PERK by autophosphorylation.
- PPP1CC (Serine/threonine-protein phosphatase PP1-gamma catalytic subunit) up-regulates the activity of EIF2S1 by dephosphorylation.
  Evidence (PMID 27629041; Homo sapiens): Dephosphorylation of eIF2α is central to ISR signal termination to restore protein synthesis and normal cell functioning. It is mediated by protein phosphatase 1 (PP1) complex that recruits a PP1 catalytic subunit (PP1c) and one of the two regulatory subunits. In mammals, phosphatase activity is regulated by either PPP1R15A (also known as growth arrest and DNA damage‐inducible protein, GADD34), which is induced as part of the ISR. the GADD34–PP1 complex acts as an important negative feedback loop to restore protein synthesis once the ER stress has been resolved, and as such aids in cell survival
- ATF4 (Cyclic AMP-dependent transcription factor ATF-4) [nuclear factor] increases the expression of DDIT3 [nuclear factor] by transcriptional regulation.
  Evidence (PMID 31226023; Homo sapiens): ATF4 also induces another bZIP protein C/EBP-homologous protein (CHOP), which is responsible for triggering apoptosis in cells under prolonged ER stress. ATF4 and CHOP further induce growth arrest and DNA damage–inducible protein 34 (GADD34),a regulatory subunit of protein phosphatase 1 (PP1) that dephosphorylates eIF2α. This negative feedback mechanism enables protein synthesis to resume after resolution of ER stress.
- ATF4 [nuclear factor] increases the expression of PPP1R15A by transcriptional regulation.
  Evidence (PMID 31226023; Homo sapiens): ATF4 also induces another bZIP protein C/EBP-homologous protein (CHOP), which is responsible for triggering apoptosis in cells under prolonged ER stress. ATF4 and CHOP further induce growth arrest and DNA damage–inducible protein 34 (GADD34),a regulatory subunit of protein phosphatase 1 (PP1) that dephosphorylates eIF2α. This negative feedback mechanism enables protein synthesis to resume after resolution of ER stress.

Genes: ATF4, ATF6, DDIT3, DIS3L, E, EIF2AK2, EIF2AK3, EIF2S1, ERN1, EXOSC1, EXOSC10, EXOSC2, EXOSC3, EXOSC4, EXOSC5, EXOSC6, EXOSC7, EXOSC8, EXOSC9, FAU, HSPA5, MAPK10, MAPK8, MAPK9, PPP1CC, PPP1R15A, RPS10, RPS11, RPS12, RPS13, RPS14, RPS15, RPS15A, RPS16, RPS17, RPS18, RPS19, RPS2, RPS20, RPS21, RPS23, RPS24, RPS25, RPS26, RPS27, RPS27A, RPS27L, RPS28, RPS29, RPS3, RPS3A, RPS4X, RPS4Y1, RPS4Y2, RPS5, RPS6, RPS7, RPS8, RPS9, RPSA, S, XBP1, rep